Relations of Homo sapiens HRAS in PhosphoSitePlus, through Pathway Commons

HRAS has its phosphorylation controlled by ABL1 [PMID 25999467, 26866052]; ABL2 [PMID 25999467, 26866052]; GSK3B [PMID 22494971, 30413483]; SRC [PMID 20860994, 22322096, 25157176, 25884760, 26617336, 33413561 and 1 more].
HRAS has its state changed by GSK3B [PMID 9345283, 22494971, 25246272, 30413483]; SRC [PMID 1379346, 1549362, 1604323, 1652056, 1708307, 2116237 and 169 more].